Proposed mechanism: HDAC3 regulates the transcription of cGAS by deacetylating p65 at K122, which plays a role in ischemic/reperfusion-induced neuroinflammation and brain injury
HDAC3 inhibition ameliorates ischemia/reperfusion-induced brain injury by regulating the microglial cGAS-STING pathway. Yajin Liao, et al. Theranostics. 2020;10(21):9644-9662. PMC7449914, F7

Proposed mechanism: HDAC3 regulates the transcription of cGAS by deacetylating p65 at K122, which plays a role in ischemic/reperfusion-induced neuroinflammation and brain injury. Briefly, mtDNA released from dead cells in the ischemic core is engulfed by microglia in the penumbra. Toxic mtDNA then activates the microglial cGAS-STING-IRF3 pathway and potentiates neuroinflammation, which in turn aggravates ischemia-induced neuronal cell death. Within microglia, HDAC deacetylates p65, which promotes its nuclear translocation and induces cGAS expression and cGAS-STING pathway activation. Abbreviations: cGAS, cyclic GMP-AMP synthase; HDAC, histone deacetylase; IRF3, interferon regulatory factor 3; mtDNA, mitochondrial DNA; STING, simulator of interferon genes.

Candidate Homo sapiens genes, from OCR of the figure and alias matching: HDAC3, IRF3, TBK1, CGAS, S100B
Candidate Mus musculus genes, from OCR of the figure and alias matching: Hdac3, Irf3, Tbk1, Cgas, S100b
